MRPL39
Organism: Homo sapiens
Identifier: Q9NYK5
Protein name: Large ribosomal subunit protein mL39

Regulation collected from pathway and interaction resources:
- MYC (Myc proto-oncogene protein) activates MRPL39 [SPIKE; PMID 17093053]
- FOXP3 (Forkhead box protein P3) regulates transcription of MRPL39 [HTRIdb; PMID 20554955]

Intercellular roles and location: intracellular